Caption: Metabolic pathway network of potential biomarkers of related reference articles. Red color for the significantly up-regulated metabolites after TCM treatment in viral pneumonia, blue color for the significantly down-regulated metabolites after TCM treatment in viral pneumonia, black color means controversial significant metabolites after TCM treatment in viral pneumonia, gray color means undetected metabolites
Paper: Application of metabolomics in viral pneumonia treatment with traditional Chinese medicine. Lili Lin, et al. Chin Med. 2019;14:8. PMC6417174, Fig. 2
Pathway figure: Metabolic pathway network of potential biomarkers of related reference articles
